MNXR194008: cadaverine:proton antiport

Reaction: PMF (MNXM01) [side 1] + cadaverine (MNXM943) [side 2] = PMF (MNXM01) [side 2] + cadaverine (MNXM943) [side 1]
Mass and charge balanced. Transport between compartments.
Compounds:
- PMF (MNXM01; mnx:PMF), H, charge 1, SMILES [H+]
- cadaverine (MNXM943; chebi:58384), C5H16N2, charge 2, SMILES [NH3+]CCCCC[NH3+]

The same reaction in each source database:
- MetaCyc TRANS-RXN-426 (cadaverine:proton antiport): cadaverine [inside] + H+ [outside] <=> cadaverine [outside] + H+ [inside]
